Lrrtm4 (MGI:MGI:2389180)
GO-CAM causal activity model. Organism: Mus musculus.

Annotated activities:
- Lrrtm4 has heparan sulfate proteoglycan binding [direct assay: PMID 23911104]
- Lrrtm4 acts causally upstream of or within neurotransmitter-gated ion channel clustering [direct assay: PMID 23911104]
- Lrrtm4 acts causally upstream of or within synapse organization [sequence orthology: GO_REF:0000008]
- Lrrtm4 acts causally upstream of or within AMPA glutamate receptor clustering (occurs in dentate gyrus; occurs in hippocampal granule cell) [mutant phenotype: PMID 23911104]
- Lrrtm4 acts causally upstream of or within regulation of presynaptic membrane organization [direct assay: PMID 23911104]
Other statements:
- Lrrtm4 (located in membrane) [sequence similarity: PMID 12676565]
- Lrrtm4 (located in postsynaptic membrane (part of hippocampal granule cell; part of dentate gyrus)) [direct assay: PMID 23911104]
- Lrrtm4 (part of AMPA glutamate receptor complex) [direct assay: PMID 22632720]